MNXR189523: EX alac S LPAREN e RPAREN

Reaction: (2S)-2-acetolactate [side 1] = (2S)-2-acetolactate [side 2]
Mass and charge balanced. Transport between compartments.

The same reaction in each source database:
- BiGG EX_alac__S_e (EX alac S LPAREN e RPAREN): (S)-2-Acetolactate [model boundary] = (S)-2-Acetolactate [extracellular]
- ModelSEED rxn11320 (Transport of 2-acetolactate; rll_521): ALCTT [inside] = ALCTT [outside]
- ModelSEED rxn13114 (Transport of 2-acetolactate, mitochondrial; Transport of 2-acetolactate; U125): ALCTT [inside] = ALCTT [outside]
- ModelSEED rxn32510 (TR_met304_c_m): (S)-2-Acetolactate [inside] = (S)-2-Acetolactate [outside]
- ModelSEED rxn32770 (TR_met11_c_p; Transport of 2-acetolactate): ALCTT [inside] = ALCTT [outside]
